MNXR161204: Phospholipid: diacylglycerol acyltransferase (16:1(9Z)/20:4(5Z,8Z,11Z,14Z)/16:1(9Z))

Reaction: 1,2-Diacyl-sn-glycerol(16:1(9Z)/20:4(5Z,8Z,11Z,14Z)) (MNXM1091528) + Phosphatidylethanolamine(16:0/16:1(9Z)) (MNXM1093846) = Triacylglycerol (16:1(9Z)/20:4(5Z,8Z,11Z,14Z)/16:1(9Z)) (MNXM1094200) + 1-hexadecanoyl-sn-glycero-3-phosphoethanolamine (MNXM32511)
Not balanced or not checked.

The same reaction in each source database:
- BiGG PLDAGAT_HDE_ARA_HDE_PE_10_c (Phospholipid: diacylglycerol acyltransferase (16:1(9Z)/20:4(5Z,8Z,11Z,14Z)/16:1(9Z))): 1-Acyl-sn-glycero-3-phosphoethanolamine (n-C16:0) + Triacylglycerol (16:1(9Z)/20:4(5Z,8Z,11Z,14Z)/16:1(9Z)) = 1,2-Diacyl-sn-glycerol(16:1(9Z)/20:4(5Z,8Z,11Z,14Z)) + Phosphatidylethanolamine(16:0/16:1(9Z))
